Level of organisation: Cellular
Cell type: T cell
Organ: immune system
Component: process cytokine production involved in inflammatory response (GO:0002534), object NFAT activation molecule 1 (PR:000011161), action decreased
Component: process cell activation (GO:0001775), action increased
Upstream events: Interference, nuclear localization of NFAT
Downstream events: Suppression, IL-2 and IL-4 production
Taxa (evidence): Homo sapiens (high), Mus musculus (high)
Life stages: All life stages (high)
Sex: Unspecific (high)

Name: Reduction, NFAT/AP-1 complex formation
Key event 981, AOP-Wiki

Part of:
- Inhibition of Calcineurin Activity Leading to Impaired T-Cell Dependent Antibody Response (AOP 154, as key event)

How it works:
Activated nuclear factor of activated T cells (NFAT) that has localized to the nucleus binds cooperatively at the site of the Interleukin-2 (IL-2) promoter with activator protein-1 (AP-1), which is a heterodimer comprising a Fos and a Jun protein (Schreiber and Crabtree 1992, Jain et al. 1992), thereby inducing transcription of IL-2 (Jain et al. 1993). Interfered nuclear localization of NFAT, induced by FK506, hinders the formation of the functional NFAT/AP-1 complexes necessary to binding at the site of IL-2 promoters (Flanagan et al. 1991).
Besides IL-2, NFAT is known to bind cooperatively at the promoters of other T-cell cytokines, such as Interleukin-4 (IL-4) (Macian et al. 2005).
Treatment of activated T cells with FK506 at 100ng/mL (124nM) or CsA at 500ng/mL (416nM) for 2 hours hinders the formation of functional NFAT/AP-1 in the nucleus (Flanagan et al. 1991).

How it is measured or detected:
Reductions in NFAT/AP-1 complex formation can be detected using a gel shift assay to test nuclear extracts from either stimulated or unstimulated Ar-5 T cells with radio-labelled NFAT binding oligonucleotide from murine IL-2 promoter. Anti-Fos and anti-Jun antibodies are used to examine NFAT/AP-1 complex formation (Jain et al. 1992).

Taxonomic applicability:
CN-NFAT system functionality is common among mammalian species, including humans and rodents. It is also possible that FK506-induced interference with NFAT/AP-1 complex formation at the promoter site of the IL-2 gene is common among mammalian T cells, including those of humans and rodents (Flanagan et al. 1991).

References:
- Flanagan, W.M., Corthésy, B., Bram, R.J. and Crabtree, G.R. (1991). Nuclear association of a T-cell transcription factor blocked by FK-506 and cyclosporin A. Nature 352 (6338): 803-7.
- Jain, J., McCaffrey, P. G., Valge-Archer, V. E. and Rao, A. (1992). Nuclear factor of activated T cells contains Fos and Jun. Nature. 356(6372): 801-804.
- Jain, J., Miner, Z. and Rao, A. (1993). Analysis of the preexisting and nuclear forms of nuclear factor of activated T cells. Journal of immunology. 151(2): 837-848.
- Macian, F. (2005). NFAT proteins: key regulators of T-cell development and function. Nature reviews. Immunology. 5(6): 472-84.
- Schreiber, SL., and Crabtree, GR. (1992). The mechanism of action of cyclosporin A and FK506. Immunology Today 13(4): 136-42.